Relations of Homo sapiens PMS2P10 in Comparative Toxicogenomics Database, through Pathway Commons

PMS2P10 is affected by aristolochic acid A [PMID 33212167].